Pathway: adenosylcobalamin biosynthesis
Organism: Methylobacterium nodulans (strain LMG 21967 / CNCM I-2342 / ORS 2060)

Class: Cofactor biosynthesis

Member: Cobyric acid synthase, gene cobQ (Mnod_2141), UniProt B8IUQ6
  Function: Catalyzes amidations at positions B, D, E, and G on adenosylcobyrinic A,C-diamide. NH(2) groups are provided by glutamine, and one molecule of ATP is hydrogenolyzed for each amidation.
  Evidence for the pathway: by sequence model
